Pathway figure: Communication between cancer-associated fibroblasts and specific tumor cells via integrins
Paper: Integrin signaling in tumor biology: mechanisms of intercellular crosstalk and emerging targeted therapies. Yifan Li, et al. PeerJ. 2025;13(NA). PMC12065456, F3
Candidate Homo sapiens genes, from OCR of the figure and alias matching: GC, SMAD2, RHOA, THBS2, CD36, CXCR4, CDH2

Caption: Various integrins contact proteins in the tumor microenvironment and other receptors on cancer-associated fibroblasts, thus transmitting signals through FAK, JNK, MAPK, and NF-κB signaling pathways. Consequently, signals promote cancer-associated fibroblast differentiation, tumor progression, and invasion. CAF, cancer-associated fibroblast; SDF-1, stromal cell-derived factor-1; CXCR4, C-X-C chemokine receptor type 4; FN, fibronectin; OPN, osteopontin; LN-332, laminin 332; IL-6, interleukin 6; IL-32, interleukin 32; THBS2, thrombospondin 2; NF-κB, nuclear factor kappa B; LOXL1, lysyl oxidase-like 1; PDGF-BB, platelet-derived growth factor; PDGFRβ, platelet-derived growth factor receptor β; TGF-β, transforming growth factor β; MMP, matrix metalloproteinases; FAK, focal adhesion kinase; JNK, c-Jun N-terminal kinase; MAPK, mitogen-activated protein kinase; PDAC, pancreatic ductal adenocarcinoma; CRC, colorectal cancer; GC, gastric cancer; EMT, epithelial-mesenchymal transition; α-SMA, α -smooth muscle actin; AMPK, AMP-activated kinase; p-Smad2/3, phosphorylated drosophila mothers against decapentaplegic protein 2/3; Gal-1, galectin-1; Gli, glioma-associated oncogene 1; PLC, phospholipase C; PKC, protein kinase C; Src, Src family kinase; Erk, extracellular regulated protein kinases
